Flucarbazone-sodium
KEGG compound C18851

Properties:
  Formula: C12H10F3N4O6S. Na
  Exact mass: 418.0171
  Mol weight: 418.281

Classification:
  Pesticides > Pesticides > Herbicides > Amide herbicides

Cross-references:
  CAS: 181274-17-9
  PubChem: 124489523
  ChEBI: 82010
